Text mining of the figure suggests these Homo sapiens genes: BCR, CD40, TNF, MYD88, FADD, CDA, TRADD, SYK, MYC, CARD11, BCL10, MALT1, BID, BCL2, RELB, BAX, MDM2, RELA, MTOR, BCL6, PTEN, BTK

Caption: Illustration of cross-communication network of BCR, PI3K, apoptosis, and NF-κB signaling pathways. BCR, PI3K/AKT/mTOR, apoptosis, and NF-κB signaling pathways are independent but interconnected and may form complex crosstalk network. One pathway may act as upstream or downstream of other pathways and some molecular targets function as key points and players involved in several pathways. These key molecules have been shown promise to be a good therapeutic target for effective treatment in lymphoid malignancies. The green arrows indicate direction of activating signaling steps; the red bars indicate inhibitory signaling steps. AKT: v-akt murine thymoma viral oncogene homolog; ARF: alternative reading frame; AP-1: activator protein-1; BAFF-R: B-cell activating factor receptor; BAX: BCL2-associated X protein; BCL: B-cell leukemia/lymphoma; BCR: B-cell receptor; BID: BH3 interacting death agonist; BTK: Bruton's tyrosine kinase; CARD11: caspase recruitment domain family, member 11; CD: cluster of differentiation; EBV: Epstein–Barr virus; FADD: Fas associated via death domain; FasL: Fas ligand; IKK: IκB kinase; IκB: inhibitor of nuclear factor κB; MALT1: mucosa-associated lymphoid tissue lymphoma translocation protein 1; MAPK: mitogen-activated protein kinase; MAPKK: mitogen-activated protein kinase kinase; MAPKKK: mitogen-activated protein kinase kinase kinase; MDM2: mouse double minute-2 homolog; mTOR: mechanistic target of rapamycin; MYD88: myeloid differentiation primary response 88; NEMO: NF-κB essential modifier; NFAT: nuclear factor of activated T-cells; NF-κB: nuclear factor kappa B; NIK: NF-κB-inducing kinase; PI3K: phosphoinositide-3-kinase; PTEN: phosphatase and tensin homolog; STAT: signal transducer and activator of transcription; SYK: spleen associated tyrosine kinase; tBID: truncated BID; TCR: T-cell receptor; TLR: Toll-like receptor; TNF: tumor necrosis factor; TNFR1: tumor necrosis factor receptor 1; TRADD: TNFRSF1A associated via death domain.
Paper: Critically dysregulated signaling pathways and clinical utility of the pathway biomarkers in lymphoid malignancies. Rui-Fang Sun, et al. Chronic Dis Transl Med. 2018 Mar;4(1):29-44. PMC5938286, F1
Pathway figure: Illustration of cross-communication network of BCR, PI3K, apoptosis, and NFKB signaling pathways
